Cysteine
Oryctolagus cuniculus, Comparative Toxicogenomics Database, MeSH D003545

Effects on cell and tissue processes:
- [Mustard Gas results in increased protein alkylation] which results in increased alkylation of Cysteine, in Cell-Free System (PMID 34396457)
